simple (SBML model, repository rivm-syso/pbk-demo-models)

Compartments: gut ; blood ; liver ; rest-of-body ; urine 

Species
- amount of chemical in gut [gut]: symbol AGut; initial 0
- amount of chemical in blood [blood]: symbol ABlood; initial 0
- amount of chemical in liver [liver]: symbol ALiver; initial 0
- amount of chemical in rest-of-body [rest-of-body]: symbol ARest; initial 0
- amount of chemical in urine [urine]: symbol AUrine; initial 0

Reactions
1. _J0: amount of chemical in gut [gut] <=> amount of chemical in liver [liver]
   rate = AGut * Ka
2. _J1: amount of chemical in blood [blood] <=> amount of chemical in liver [liver]
   rate = QL * ABlood / Blood
3. _J2: amount of chemical in liver [liver] <=> amount of chemical in blood [blood]
   rate = QL * ALiver / Liver / PCLiver
4. _J3: amount of chemical in blood [blood] <=> amount of chemical in rest-of-body [rest-of-body]
   rate = QR * ABlood / Blood
5. _J4: amount of chemical in rest-of-body [rest-of-body] <=> amount of chemical in blood [blood]
   rate = QR * ARest / Rest / PCRest
6. _J5: amount of chemical in blood [blood] <=> amount of chemical in urine [urine]
   rate = ABlood / Blood * CLUrine

Rules and equations
- Blood = BW * VBc
- Liver = BW * VLc
- Rest = BW * VRc
- QC = QCC * BW^0.75
- QL = QC * QLc
- QR = QC * QRc

Parameters
BW (body weight) = 70 10^3 gram; VRc (rest-of-body as fraction of total bodyweight) = 0.9003 litre 10^3 gram^-1; VLc (liver as fraction of total bodyweight) = 0.0257 litre 10^3 gram^-1; VBc (blood as fraction of total bodyweight) = 0.074 litre 10^3 gram^-1; QCC (cardiac output as function of body weight) = 15 litre 3600*second^-1 10^3 gram^-0.75; QRc (fraction of blood flow to rest-of-body) = 0.773 dimensionless; QLc (fraction of blood flow to liver) = 0.227 dimensionless; PCLiver (partition coefficient liver:blood) = 2 dimensionless; PCRest (partition coefficient rest:blood) = 1.2 dimensionless; CLUrine (urinary excretion rate) = 10 litre 3600*second^-1; Ka (absorption rate from gut to liver) = 0.05 3600*second^-1